EC 2.5.1.153: adenosine tuberculosinyltransferase

Reaction catalysed:
- tuberculosinyl diphosphate + adenosine + H(+) = 1-tuberculosinyladenosine + diphosphate
Comments:
- The enzyme, characterized from the bacterial pathogen Mycobacterium tuberculosis, produces 1-tuberculosinyladenosine, an unusual terpene nucleoside that acts as a phagolysosome disruptor by neutralizing the pH, resulting in swelling of the lysosome and obliteration of its multilamellar structure.
- Formerly EC 3.1.7.8.
Class: Transferases (EC 2.-.-.-) > Transferring alkyl or aryl groups, other than methyl groups (EC 2.5.-.-) > Transferring alkyl or aryl groups, other than methyl groups (EC 2.5.1.-)
Rhea reactions: tuberculosinyl diphosphate + H2O = tuberculosinol + diphosphate (RHEA:31783); tuberculosinyl diphosphate + H2O = (13R)-edaxadiene + diphosphate (RHEA:31787); tuberculosinyl diphosphate + H2O = (13S)-edaxadiene + diphosphate (RHEA:31791); tuberculosinyl diphosphate + adenosine + H(+) = 1-tuberculosinyladenosine + diphosphate (RHEA:46000)
Cofactors recorded on its proteins: Mg(2+) (2)

Swiss-Prot proteins (2 in 2 organisms):
- Mycobacterium tuberculosis (strain ATCC 25618 / H37Rv): Rv3378c (P9WJ61)
- Mycobacterium tuberculosis (strain CDC 1551 / Oshkosh): MT3488 (P9WJ60)
